AT1G21540, probable acyl-activating enzyme 9 (Arabidopsis thaliana)

Lipid-related gene in the LIPID MAPS Proteome Database (LMP010963). Gene ID 838755. UniProt Q9LPK6.

Synonyms: F24J8.14; F24J8_14
Alternate names: probable acyl-activating enzyme 9
EC Number: 6.2.1.-
Function: May act as an acid--thiol ligase that activates carboxylic acids by forming acyl-CoAs. {ECO:0000250}.
Similarity: Belongs to the ATP-dependent AMP-binding enzyme family. {ECO:0000305}.
Tissue Specificity: Expressed in leaves, flowers and developing seeds. {ECO:0000269 PubMed:12805634}.
BioCyc pathways: benzoate biosynthesis I (CoA-dependent, beta-oxidative); benzoate degradation II (aerobic and anaerobic); isoleucine biosynthesis I; isoleucine biosynthesis I (from threonine)
GO function: ligase activity (IEA)
GO process: fatty acid metabolic process (IEA)
Domains: AMP-binding enzyme C-terminal domain; AMP-binding, conserved site; AMP-dependent synthetase/ligase; EF-Hand 1, calcium-binding site